EC 3.5.1.127: jasmonoyl-L-amino acid hydrolase (BRENDA)
Reaction: a jasmonoyl-L-amino acid + H2O = jasmonate + an L-amino acid
Class: Hydrolases > Acting on carbon-nitrogen bonds, other than peptide bonds > In linear amides
Synonyms: Iaa-amino acid hydrolase ilr1-like 4, IAA-amino acid hydrolase ILR1-like 6, IAR3, ILL4, ILL4_3, ILL6, JIH1
MetaCyc pathways: jasmonoyl-L-isoleucine inactivation

Widemann, E.; Miesch, L.; Lugan, R.; Holder, E.; Heinrich, C.; Aubert, Y.; Miesch, M.; Pinot, F.; Heitz, T. The amidohydrolases IAR3 and ILL6 contribute to jasmonoyl-isoleucine hormone turnover and generate 12-hydroxyjasmonic acid upon wounding in Arabidopsis leaves (2013), J. Biol. Chem., 288, 31701-31714.
Organisms: Arabidopsis thaliana
Protein: ILL6 (Q8VYX0)
Natural substrates and products: indole-3-acetic-acid-L-alanine + H2O -> indole-3-acetic-acid + L-alanine; jasmonoyl-L-isoleucine + H2O -> jasmonic acid + L-isoleucine
Substrates and products: 12-hydroxyjasmonoyl-L-isoleucine + H2O -> 12-hydroxyjasmonic acid + L-isoleucine; jasmonoyl-L-isoleucine + H2O -> jasmonic acid + L-isoleucine (9fold higher activity than with 12-hydroxyjasmonoyl-L-isoleucine); no substrates: 12-hydroxyjasmonoyl-L-isoleucine, 12-carboxyjasmonoyl-L-isoleucine
Function: physiological function (amidohydrolases IAR3 and ILL6 define a second pathway for jasmonoyl-L-isoleucine turnover during the wound response in Arabidopsis thaliana leaves. The two enzymes cleave the jasmonoyl-L-isoleucine signal, but act also on the tuberonic acid-isoleucine conjugate. The abundant accumulation of tuberonic acid (12-hydroxyjasmonic acid) after wounding originates partly through a sequential pathway involving conjugation of jasmopnic acid to isoleucine, oxidation of the jasmonoyl-L-isoleucine conjugate, and cleavage under the action of the amidohydrolases)
Expression: up-regulated (rapid and transient induction upon wounding)
Cloning: expression in Escherichia coli
Names used: IAA-amino acid hydrolase ILR1-like 6; IAR3; ILL6

Koo, A.; Thireault, C.; Zemelis, S.; Poudel, A.; Zhang, T.; Kitaoka, N.; Brandizzi, F.; Matsuura, H.; Howe, G. Endoplasmic reticulum-associated inactivation of the hormone jasmonoyl-L-isoleucine by multiple members of the cytochrome P450 94 family in Arabidopsis (2014), J. Biol. Chem., 289, 29728-29738.
Organisms: Arabidopsis thaliana
Substrates and products: 12-hydroxyjasmonoyl-L-isoleucine + H2O -> 12-hydroxyjasmonic acid + L-isoleucine
Function: physiological function (jasmonoyl-L-isoleucine levels are increased in wounded leaves of a Cyp94b3 jasmonoyl-L-isoleucine oxidase mutant but not a Ill6 single mutant. Jasmonoyl-L-isoleucine levels in the Cyp94b3/Ill6 double mutant are significantly greater than that in the Cyp94b3 single mutant consistent with the collaborative action of the oxidative and the hydrolytic pathways in jasmonoyl-L-isoleucine turnover)
Names used: ILL6

Zhang, T.; Poudel, A.N.; Jewell, J.B.; Kitaoka, N.; Staswick, P.; Matsuura, H.; Koo, A.J. Hormone crosstalk in wound stress response: wound-inducible amidohydrolases can simultaneously regulate jasmonate and auxin homeostasis in Arabidopsis thaliana (2016), J. Exp. Bot., 67, 2107-2120.
Organisms: Arabidopsis thaliana
Protein: ILL6 (Q8VYX0) (ILL6 (Q8VYX0): isoform Ill6)
Substrates and products: 12-hydroxyjasmonoyl-L-isoleucine + H2O -> 12-hydroxyjasmonic acid + L-isoleucine; indole-3-acetic-acid-L-alanine + H2O -> indole-3-acetic acid + L-alanine; jasmonoyl-L-glutamine + H2O -> jasmonic acid + L-glutamine; jasmonoyl-L-isoleucine + H2O -> jasmonic acid + L-isoleucine; jasmonoyl-L-leucine + H2O -> jasmonic acid + L-leucine; jasmonoyl-L-phenylalanine + H2O -> jasmonic acid + L-phenylalanine; jasmonoyl-L-threonine + H2O -> jasmonic acid + L-threonine; jasmonoyl-L-valine + H2O -> jasmonic acid + L-valine
Specific activity: 0.0000014 µmol/min/mg (jasmonoyl-L-glutamine, pH 8.0, 28°C); 0.0000015 µmol/min/mg (jasmonoyl-L-valine, pH 8.0, 28°C); 0.0000021 µmol/min/mg (12hydroxyjasmonoyl-L-isoleucine, pH 8.0, 28°C); 0.0000022 µmol/min/mg (jasmonoyl-L-threonine, pH 8.0, 28°C); 0.0000039 µmol/min/mg (jasmonoyl-L-leucine, pH 8.0, 28°C); 0.0000085 µmol/min/mg (jasmonoyl-L-isoleucine, pH 8.0, 28°C); 0.000045 µmol/min/mg (12hydroxyjasmonoyl-L-isoleucine, pH 8.0, 28°C); 0.000045 µmol/min/mg (jasmonoyl-L-glutamine, pH 8.0, 28°C); 0.000052 µmol/min/mg (jasmonoyl-L-valine, pH 8.0, 28°C); 0.000059 µmol/min/mg (jasmonoyl-L-isoleucine, pH 8.0, 28°C); 0.000064 µmol/min/mg (jasmonoyl-L-phenylalanine, pH 8.0, 28°C); 0.000067 µmol/min/mg (jasmonoyl-L-threonine, pH 8.0, 28°C); 0.000084 µmol/min/mg (jasmonoyl-L-leucine, pH 8.0, 28°C); 0.000456 µmol/min/mg (indole-3-acetic-acid-L-alanine, pH 8.0, 28°C)
Function: physiological function (aminohydrolases Ill6 and Iar3 are asmonoyl-isoleucine amidohydrolases. Increased turnover of asmonoyl-isoleucine in the ILL6- and IAR3-overexpressing plants creates symptoms of jasmonoyl-isoleucine deficiency); physiological function (aminohydrolases Ill6 and Iar3 are asmonoyl-isoleucine amidohydrolases. Increased turnover of asmonoyl-isoleucine in the ILL6- and IAR3-overexpressing plants creates symptoms of jasmonoyl-isoleucine deficiency. Ill6 overexpression renders plants highly resistant to exogenous indole-3-acetic acid conjugates)
Expression: up-regulated (expression of aminohydrolases Ilr1, Ill6 and Iar3 in leaves is up-regulated by wounding or jasmonic acid, but not by indole-3-acetic acid)
Localisation: endoplasmic reticulum (Ill6 colocalizes with the endoplasmic reticulum-localized jasmonoyl-isoleucine 12-hydroxylase, CYP94B3)
Source tissue: leaf
Names used: IAR3; ILL6

Woldemariam, M.G.; Onkokesung, N.; Baldwin, I.T.; Galis, I. Jasmonoyl-L-isoleucine hydrolase 1 (JIH1) regulates jasmonoyl-L-isoleucine levels and attenuates plant defenses against herbivores (2012), Plant J., 72, 758-767.
Organisms: Nicotiana attenuata
Protein: K9M7R4
Substrates and products: indole-3-acetic-acid-L-alanine + H2O -> indole-3-acetic acid + L-alanine; jasmonoyl-L-isoleucine + H2O -> jasmonic acid + L-isoleucine; no substrate: indole-3-acetic-acid-L-aspartic acid
Metals and ions: Mn2+ (optimal divalent cation)
Function: physiological function (upon silencing of the JIH1 gene by RNA interference, jasmonoyl-L-isoleucine levels increase dramatically after simulated herbivory , compared with wild-type plants. When specialist (Manduca sexta) or generalist (Spodoptera littoralis) herbivores feed on silenced plants they gain significantly less mass compared with those feeding on wild-type plants. The poor larval performance is strongly correlated with the higher accumulation of several jasmonoyl-L-isoleucine-dependent direct defense metabolites in silenced plants. In the field, these plants attract substantially more Geocoris predators to the experimentally attached Manduca sexta eggs on their leaves, compared with empty vector plants)
Expression: up-regulated (gene expression is strongly upregulated by herbivory)
Names used: Iaa-amino acid hydrolase ilr1-like 4; ILL4_3; JIH1